Relations between molecules in a Homo sapiens pathway from INOH.
The pairs below are inferred automatically from reactions and complexes. Any citations are for those, not for the pair itself. Where INOH names a whole class, such as kinases, every member is listed, tested or not.

Each of 2-Oxo-glutaric acid, L-glutamic acid, (R)-3-methyl-2-oxovaleric acid is consumed under control of BCAT1, BCAT2.
L-isoleucine is consumed under control of BCAT1, BCAT2 [PMID 6933702, 9165094].
Each of 2-Oxo-glutaric acid, L-isoleucine is used to produce (R)-3-methyl-2-oxovaleric acid, L-glutamic acid.
Each of L-glutamic acid, (R)-3-methyl-2-oxovaleric acid is used to produce 2-Oxo-glutaric acid, L-isoleucine.
Each of BCAT1, BCAT2 controls production of (R)-3-methyl-2-oxovaleric acid, 2-Oxo-glutaric acid, L-glutamic acid; L-isoleucine [PMID 6933702, 9165094].
2-Oxo-glutaric acid reacts with L-isoleucine.
L-glutamic acid reacts with (R)-3-methyl-2-oxovaleric acid.

Genes (2): BCAT1, BCAT2
Small molecules (4): (R)-3-methyl-2-oxovaleric acid; 2-Oxo-glutaric acid; L-glutamic acid; L-isoleucine

Pathway: 2-Oxo-glutaric acid + L-Isoleucine = L-Glutamic acid + (R)-2-Oxo-3-methyl-pentanoic acid ( Valine,Leucine and Isoleucine degradation )